MNXR167536: reaction in the MetaNetX namespace

Reaction: N-(acetyl)-sphing-4-enine (MNXM1107513) + 1-hexadecanoyl-2-(9Z,12Z-octadecadienoyl)-sn-glycero-3-phosphoethanolamine (MNXM32503) = 1-hexadecanoyl-N-(acetyl)-sphing-4-enine (MNXM145586) + 2-(9Z,12Z)-octadecadienoyl-sn-glycero-3-phosphoethanolamine (MNXM60782)
Mass and charge balanced.

The same reaction in each source database:
- Rhea 38831: 1-hexadecanoyl-2-(9Z,12Z-octadecadienoyl)-sn-glycero-3-phosphoethanolamine + N-(acetyl)-sphing-4-enine = 2-(9Z,12Z)-octadecadienoyl-sn-glycero-3-phosphoethanolamine + 1-hexadecanoyl-N-(acetyl)-sphing-4-enine
